A human disease entry

Genes:
KAT8 (lysine acetyltransferase 8)

This disease is Li-Ghorbani-Weisz-Hubshman syndrome.
KEGG disease H02515
Category: Congenital malformation

Li-Ghorbani-Weisz-Hubshman syndrome (LIGOWS) is an intellectual disability syndrome caused by mutations in KAT8. Patients are with intellectual disability, seizures, autism, dysmorphisms, and other anomalies. KAT8 encodes lysine acetyltransferase 8, that is critical for acetylation of histone H4 at lysine 16.

Classification:
Human diseases in ICD-11 classification > 20 Developmental anomalies > LD90  Conditions with disorders of intellectual development as a relevant clinical feature

Cross-references:
ICD-11: LD90.Y
OMIM: 618974

References:
Li L et al. Lysine acetyltransferase 8 is involved in cerebral development and syndromic intellectual disability. J Clin Invest 130:1431-1445 (2020) doi:10.1172/JCI131145
